Organism: Homo sapiens

Steps in order:

Step 1. Binding
Inputs: G alpha s_GTP_ADPribose_ [plasma membrane] + adenylate cyclase [integral component of plasma membrane]
Outputs: adenylate cyclase:G alpha s_GTP_ADPribose [plasma membrane]
Where:
  G alpha s_GTP_ADPribose_ = complex of GTP, G alpha s_ADPribose {ADP-ribosylated}
  G alpha s_ADPribose: any of GNAS
  adenylate cyclase: any of ADCY5, ADCY7, ADCY1, ADCY9, ADCY6, ADCY10, ADCY8, ADCY4, ADCY2, ADCY3
  adenylate cyclase:G alpha s_GTP_ADPribose = complex of adenylate cyclase, G alpha s_GTP_ADPribose
  G alpha s_GTP_ADPribose = complex of GTP, G alpha s_ADPribose {ADP-ribosylated}
Evidence (PubMed): 8834454
Next: step 2

Step 2. Hydrolysis
Inputs: ATP
Outputs: cAMP
Takes place in: plasma membrane (extrinsic to internal side of plasma membrane)
Catalyst: adenylate cyclase [integral component of plasma membrane], cAMP biosynthetic process
Where:
  cAMP = 3',5'-cyclic AMP
Evidence (PubMed): 7814360, 14734786, 12834807
Next: step 3

Step 3. Binding
Inputs: cAMP + PKA regulatory subunit
Outputs: PKA:cAMP
Takes place in: plasma membrane (extrinsic to internal side of plasma membrane)
Where:
  PKA regulatory subunit: any of PRKAR1A, PRKAR2B, PRKAR1B, PRKAR2A
  PKA:cAMP = complex of cAMP, PKA
  PKA = complex of PKA catalytic subunit, PKA regulatory subunit
  PKA catalytic subunit: family of Homo sapiens PRKACA, PRKACG, PRKACB; Drosophila melanogaster Pka-C1
Evidence (PubMed): 15521361, 14734786, 12834807, 15023366

Participating genes (18): ADCY1, ADCY10, ADCY2, ADCY3, ADCY4, ADCY5, ADCY6, ADCY7, ADCY8, ADCY9, GNAS, PRKACA, PRKACB, PRKACG, PRKAR1A, PRKAR1B, PRKAR2A, PRKAR2B
Drosophila melanogaster genes: Pka-C1

Name of the pathway: PKA activation signaling ( GPCR signaling (cholera toxin) )
INOH (Pathway Commons 12) MI0025327

Evidence (PubMed): 14734786